EC 3.2.2.5: NAD+ glycohydrolase (BRENDA) (part 4 of 4)
Reaction: NAD+ + H2O = ADP-D-ribose + nicotinamide

Protein in Pseudomonas aeruginosa: tse6 (Q9I739) [Whitney 2015]
Substrates and products in Pseudomonas aeruginosa: nicotinamide and ADP-ribose are the only detectable products, no cyclization is found, i.e. no reaction of EC 3.2.2.6 [Whitney 2015]; NAD+ + H2O -> ADP-D-ribose + nicotinamide [Whitney 2015]; NADP+ + H2O -> phospho-ADP-ribose + nicotinamide [Whitney 2015]
Cofactors in Pseudomonas aeruginosa: NAD+ (degradation rates for NAD+ and NADP+ are similar) [Whitney 2015]; NADP+ (degradation rates for NAD+ and NADP+ are similar) [Whitney 2015]
Function in Pseudomonas aeruginosa: physiological function (integral membrane toxin Tse6 acts on target cells by depleting cells of the related cofactors NAD+ and NADP+, thereby simultaneously inhibiting anabolic and catabolic processes required for homeostasis and growth. Tse6 requires interaction with translation elongation factor Tu for delivery into recipient cells) [Whitney 2015]
Localisation in Pseudomonas aeruginosa: membrane [Whitney 2015]
Crystal structure in Pseudomonas aeruginosa: to 1.4 A resolution, in complex with binding protein Tsi6 [Whitney 2015]
Names used in Pseudomonas aeruginosa: PA0093 [Whitney 2015]; Tse6 [Whitney 2015]

Protein in Pseudomonas protegens: PFL_6209 (Q4K3B6) [Tang 2018]
Substrates and products in Pseudomonas protegens: NAD+ + H2O -> ADP-D-ribose + nicotinamide [Tang 2018]; NADP+ + H2O -> phospho-ADP-ribose + nicotinamide [Tang 2018]
Cofactors in Pseudomonas protegens: NAD+ (NAD+ is 2fold preferred over NADP+) [Tang 2018]; NADP+ (NAD+ is 2fold preferred over NADP+) [Tang 2018]
Variants in Pseudomonas protegens: R343A (about 100fold decrease in activity) [Tang 2018]; R343A/K353A (more than 1000fold decrease in activity) [Tang 2018]
Crystal structure in Pseudomonas protegens: in complex with effector Tni2, to 1.7 A resolution [Tang 2018]
Names used in Pseudomonas protegens: PAAR motif containing protein [Tang 2018]; PFL_6209 [Tang 2018]

Protein in Microdochium nivale: studied in [Stathakos 1973]
Natural substrates and products in Microdochium nivale: NAD+ + H2O -> ADPribose + nicotinamide [Stathakos 1973]
Substrates and products in Microdochium nivale: NADP+ + H2O -> phospho-ADPribose + nicotinamide [Stathakos 1973]
Inhibitors (-) in Microdochium nivale: thioNAD+ [Stathakos 1973]
KM in Microdochium nivale: 0.41 mM for NAD+ [Stathakos 1973]
Specific activity in Microdochium nivale: 996 µmol/min/mg [Stathakos 1973]
Molecular weight in Microdochium nivale: 27000 Da (gel filtration) [Stathakos 1973]
pH optimum in Microdochium nivale: 5-6 [Stathakos 1973]
pH range in Microdochium nivale: 4.5-7 [Stathakos 1973]

Protein in Streptococcus sp.: group A, e.g. virulent M-type 3 strain [Bricker 2002]
Natural substrates and products in Streptococcus sp.: NAD+ + H2O -> ADP-ribose + nicotinamide (enzyme contributes to the pathogenicity of group A streptococci, after it is transported into the cytoplasm and membranes of host endothelial cells, by modulation of host cell signalling pathways to inhibit group A streptococci internalization, leading to apoptosis of keratinocytes) [Bricker 2002]
Substrates and products in Streptococcus sp.: NAD+ + H2O -> ADP-ribose + nicotinamide [Bricker 2002]
Localisation in Streptococcus sp.: extracellular (secretion) [Bricker 2002]; enzyme is incorporated into human host keratinocyte cytoplasm and membranes by aid of streptolysin O [Bricker 2002]
Variants in Streptococcus sp.: derival of isogenic mutant strains deficient in expression of streptolysin O, the enzyme or both, more rapid internalization, as compared to the wild-type strain, into human keratinocytes, and reduced cytotoxicity and apoptosis occur, highly reduced enzyme content [Bricker 2002]
Subunits in Streptococcus sp.: x * 55000, SDS-PAGE [Bricker 2002]
Molecular weight in Streptococcus sp.: 55000 Da (x * 55000, SDS-PAGE) [Bricker 2002]
Names used in Streptococcus sp.: NAD+-glycohydrolase [Bricker 2002]

Protein in Streptococcus pyogenes M1 GAS: diverse strains, e.g. strain SF370, of low and high NADase activity, as isolates taken from streptococcal toxic shock-like syndrome, STSS, patients, gene nga [Tatsuno 2010]
Inhibitors (-) in Streptococcus pyogenes M1 GAS: protein IFS (an endogenous NADase inhibitor, encoded by gene ifs, and localized in the cytoplasm. The NADase precursor exists as an inactive complex with IFS) [Tatsuno 2010]
Specific activity in Streptococcus pyogenes M1 GAS: virulence/Mortality to mice of GAS isolates with different NADase activity, overview [Tatsuno 2010]
Function in Streptococcus pyogenes M1 GAS: physiological function (NADase is important for the virulence of Streptococcus pyogenes in vivo, is important in severe invasive diseases, and is the potential target to suppress the virulence) [Tatsuno 2010]
Localisation in Streptococcus pyogenes M1 GAS: extracellular (the enzyme is secreted) [Tatsuno 2010]
Variants in Streptococcus pyogenes M1 GAS: the nga mutant of strain GT01 has lost all virulence [Tatsuno 2010]
Cloning in Streptococcus pyogenes M1 GAS: gene nga, cloning n Escherichia coli strain JM109, expression of wild-type and mutant enzymes [Tatsuno 2010]
Names used in Streptococcus pyogenes M1 GAS: NAD-glycohydrolase [Tatsuno 2010]; NADase [Tatsuno 2010]

Protein in Vibrio cholerae serotype O1: studied in [Fernandes 1979]
Natural substrates and products in Vibrio cholerae serotype O1: NAD+ + H2O => ADPribose + nicotinamide [Fernandes 1979]
Substrates and products in Vibrio cholerae serotype O1: NADP+ + H2O -> phospho-ADPribose + nicotinamide [Fernandes 1979]
Inhibitors (-) in Vibrio cholerae serotype O1: actin [Fernandes 1979]; ADP-ribosylated protein [Fernandes 1979]
Molecular weight in Vibrio cholerae serotype O1: 29000 Da (inner membrane, chromatography) [Fernandes 1979]

Protein in Streptococcus dysgalactiae subsp. equisimilis: studied in [Kimoto 2006, Hasegawa 2019]
Inhibitors (-) in Streptococcus dysgalactiae subsp. equisimilis: streptococcal NADase inhibitor (161 amino acids, MW 18800 Da, thermostable. Monomeric NADase and the streptococcal NADase inhibitor rapidly form in vitro a stable heterodimer complex in the ratio 1.1, resulting in complete suppression of the hydrolase activity. The inhibitor protein, coexpressed and complexed with NADase, may protect the producer cocci from exhausion of NAD) [Kimoto 2006]
Expression in Streptococcus dysgalactiae subsp. equisimilis: the CovR/CovS two-component regulatory system is involved in the Nga activity. A one nucleotide mutation in the covR gene leads to 6.8fold higher Nga activity [Hasegawa 2019]
Application in Streptococcus dysgalactiae subsp. equisimilis: medicine (CovR and CovS two-component regulatory system regulates the Nga activity, which is considered important in the pathogenesis of STSS streptococcal toxic shock syndrome) [Hasegawa 2019]
Names used in Streptococcus dysgalactiae subsp. equisimilis: NADase [Kimoto 2006]; Nga [Hasegawa 2019]

Protein in Helicobacter pylori: studied in [Talluri 2017]
Substrates and products in Helicobacter pylori: NAD+ + H2O -> ADP-D-ribose + nicotinamide [Talluri 2017]
Activators (+) in Helicobacter pylori: all the amino-acids tested Asp, Arg, Cys, His, Gln, Thr, Glu and Ser, are unable to produce enhancement of hydrolysis [Talluri 2017]
Function in Helicobacter pylori: physiological function (CagL from Shi470 is catalytically active showing ADP-ribosyltransferase, NAD-glycohydrolase, and auto-ADP-ribosylation activities) [Talluri 2017]
Application in Helicobacter pylori: medicine (vaccination with CagL has protective efficacy in mice) [Talluri 2017]
Names used in Helicobacter pylori: CagL [Talluri 2017]

Protein in Mycobacterium tuberculosis: studied in [Price 1989]
Natural substrates and products in Mycobacterium tuberculosis: NAD+ + H2O => ADPribose + nicotinamide [Price 1989]
Substrates and products in Mycobacterium tuberculosis: NADP+ + H2O -> phospho-ADPribose + nicotinamide [Price 1989]
KM in Mycobacterium tuberculosis: 0.33 mM for NAD+ [Price 1989]
Localisation in Mycobacterium tuberculosis: soluble [Price 1989]

Protein in Pseudomonas putida: studied in [Price 1989]
Natural substrates and products in Pseudomonas putida: NAD+ + H2O => ADPribose + nicotinamide [Price 1989]
Substrates and products in Pseudomonas putida: NADP+ + H2O -> phospho-ADPribose + nicotinamide [Price 1989]
KM in Pseudomonas putida: 0.85 mM for NAD+ [Price 1989]
Localisation in Pseudomonas putida: soluble [Price 1989]

Protein in Streptococcus pyogenes serotype M1: nga (Q7DAN2) [Zhu 2017, Hsieh 2018, Velarde 2017]
Function in Streptococcus pyogenes serotype M1: physiological function (isogenic mutants lacking NADase SPN, streptolysin SLO, and both toxins are equally impaired in ability to cause necrotizing myositis in mouse models. Mutants lacking either SPN or SLO are significantly attenuated in the bacteremia and soft tissue infection models, and the mutant strain lacking production of both toxins is further attenuated. The mutant strain lacking both SPN and SLO production is severely attenuated in ability to resist killing by human polymorphonuclear leukocytes. None of the isogenic mutant strains has a growth defect when cultured in Todd-Hewitt broth supplemented with 0.2% yeast extract) [Zhu 2017]; physiological function (strains MA49 and A20 have higher activities of NADase and intracellular multiplication than strain M1 in human endothelial cells. NADase causes intracellular NAD+ imbalance and impairs acidification of autophagosomes to escape autophagocytic killing and enhance multiplication of group A Streptococci in endothelial cells) [Hsieh 2018]; physiological function (expression of NADase, either enzymatically active or inactive, augments streptolysin SLO-mediated toxicity for keratinocytes. In culture supernatants, SLO and NADase are mutually interdependent for protein stability. Presence of SLO protects NADase from proteolytic cleavage of its translocation domain. The two proteins interact in solution with 1:1 stoichiometry and both the translocation domain and catalytic domain of NADase are required for maximal binding between the two toxins) [Velarde 2017]
Names used in Streptococcus pyogenes serotype M1: Nga [Zhu 2017]

Protein in Mycolicibacterium phlei: studied in [Davis 1980]
Natural substrates and products in Mycolicibacterium phlei: NAD+ + H2O => ADPribose + nicotinamide [Davis 1980]
Substrates and products in Mycolicibacterium phlei: NADP+ + H2O -> phospho-ADPribose + nicotinamide [Davis 1980]
Inhibitors (-) in Mycolicibacterium phlei: isoniazid [Davis 1980]

Protein in Streptomyces griseus: NRRL B-2682 [Penyige 1996]
Natural substrates and products in Streptomyces griseus: NAD+ + H2O -> ADPribose + nicotinamide [Penyige 1996]
Inhibitors (-) in Streptomyces griseus: 3-aminobenzamide [Penyige 1996]; m-aminophenylboronic acid [Penyige 1996]

Protein in Escherichia coli: NAD+ glycohydrolase activity of C3 transferase [Lasko 2006]
Substrates and products in Escherichia coli: NAD+ + H2O -> ADP-ribose + nicotinamide [Lasko 2006]
Specific activity in Escherichia coli: simple and fast fluorescence-based assay method to evaluate the NAD+ glycohydrolase activity of cell-permeable C3 proteins [Lasko 2006]
Application in Escherichia coli: analysis (simple, fast and reliable fluorescence-based assay method to evaluate the NAD+ glycohydrolase activity of cell-permeable C3 proteins) [Lasko 2006]

Protein in Pseudomonas aeruginosa DSM 22644: tse6 (Q9I739) [Whitney 2015]
Substrates and products in Pseudomonas aeruginosa DSM 22644: nicotinamide and ADP-ribose are the only detectable products, no cyclization is found, i.e. no reaction of EC 3.2.2.6 [Whitney 2015]; NAD+ + H2O -> ADP-D-ribose + nicotinamide [Whitney 2015]; NADP+ + H2O -> phospho-ADP-ribose + nicotinamide [Whitney 2015]

Protein in Streptococcus sp. 3: group A, e.g. virulent M-type 3 strain [Bricker 2002]
Natural substrates and products in Streptococcus sp. 3: NAD+ + H2O -> ADP-ribose + nicotinamide (enzyme contributes to the pathogenicity of group A streptococci, after it is transported into the cytoplasm and membranes of host endothelial cells, by modulation of host cell signalling pathways to inhibit group A streptococci internalization, leading to apoptosis of keratinocytes) [Bricker 2002]
Substrates and products in Streptococcus sp. 3: NAD+ + H2O -> ADP-ribose + nicotinamide [Bricker 2002]

Protein in Streptococcus pyogenes JRS4: M serotype 6 [Chandrasekaran 2013]; studied in [Chandrasekaran 2015, Chandrasekaran 2016]
Natural substrates and products in Streptococcus pyogenes JRS4: NAD+ + H2O -> ADP-D-ribose + nicotinamide [Chandrasekaran 2013]

Protein in Pseudomonas protegens ATCC BAA-477: PFL_6209 (Q4K3B6) [Tang 2018]
Substrates and products in Pseudomonas protegens ATCC BAA-477: NAD+ + H2O -> ADP-D-ribose + nicotinamide [Tang 2018]; NADP+ + H2O -> phospho-ADP-ribose + nicotinamide [Tang 2018]

Protein in Streptomyces griseus NRRL B-2682: NRRL B-2682 [Penyige 1996]
Natural substrates and products in Streptomyces griseus NRRL B-2682: NAD+ + H2O -> ADPribose + nicotinamide [Penyige 1996]

Protein in Oryctolagus cuniculus New Zealand White: studied in [Nam 2014]
Natural substrates and products in Oryctolagus cuniculus New Zealand White: NAD+ + H2O -> ADP-D-ribose + nicotinamide [Nam 2014]

Protein in Helicobacter pylori Shi470: studied in [Talluri 2017]
Substrates and products in Helicobacter pylori Shi470: NAD+ + H2O -> ADP-D-ribose + nicotinamide [Talluri 2017]

Protein in Streptococcus pyogenes serotype M49: A0A0H3BX68 [Hsieh 2018]
Function in Streptococcus pyogenes serotype M49: physiological function (strains MA49 and A20 have higher activities of NADase and intracellular multiplication than strain M1 in human endothelial cells. NADase activity is required for the intracellular growth of group A Streptococcus in endothelial cells. Intracellular levels of NAD+ and the NAD+/NADH ratio of MA49-infected HMEC-1 cells are both lower than in cells infected by the mutant lacking NADase activity. Only Nga mutant vacuoles are highly colocalized with acidified lysosomes. Intracellular multiplication of the Nga mutant is increased by bafilomycin A1 treatment) [Hsieh 2018]

Protein in Streptococcus pyogenes serotype M49 NZ131: A0A0H3BX68 [Hsieh 2018]

References:
[Stathakos 1973] Stathakos, D.; Isaakidou, I.; Thomou, H. Purification and properties of NAD nucleosidase from Fusarium nivale (1973), Biochim. Biophys. Acta, 302, 80-89.
[Price 1989] Price, S.R.; Pekala, P.H. Pyridine nucleotide-linked glycohydrolases (1989), Coenzymes and cofactors, Glutathione, Chem. Biochem. Med. Aspects Pt. A (Dolphin D, Poulson R, Avromonic O, eds. ) John Wiley & Sons, New York, 2, 514-548.
[Davis 1980] Davis, W.B. Identification of a nicotinamide adenine dinucleotide glycohydrolase and an associated inhibitor in isoniazid-susceptible and -resistant Mycobacterium phlei (1980), Antimicrob. Agents Chemother., 17, 663-668.
[Fernandes 1979] Fernandes, P.B.; Welsh, K.M.; Bayer, M.E. Characterization of membrane-bound nicotinamide adenine dinucleotide glycohydrolase of Vibrio cholerae (1979), J. Biol. Chem., 254, 9254-9261.
[Penyige 1996] Penyige, A.; Deak, E.; Kalmanczhelyi, A.; Barabas, G. Evidence of a role for NAD+-glycohydrolase and ADP-ribosyltransferase in growth and differentiation of Streptomyces griseus NRRL B-2682: inhibition by m-aminophenylboronic acid (1996), Microbiology, 142, 1937-1944.
[Bricker 2002] Bricker, A.L.; Cywes, C.; Ashbaugh, C.D.; Wessels, M.R. NAD+-glycohydrolase acts as an intracellular toxin to enhance the extracellular survival of group A streptococci (2002), Mol. Microbiol., 44, 257-269.
[Kimoto 2006] Kimoto, H.; Fujii, Y.; Hirano, S.; Yokota, Y.; Taketo, A. Genetic and biochemical properties of streptococcal NAD-glycohydrolase inhibitor (2006), J. Biol. Chem., 281, 9181-9189.
[Lasko 2006] Lasko, D.; McKerracher, L. Fluorescent assay of cell-permeable C3 transferase activity (2006), Methods Enzymol., 406, 512-520.
[Tatsuno 2010] Tatsuno, I.; Isaka, M.; Minami, M.; Hasegawa, T. NADase as a target molecule of in vivo suppression of the toxicity in the invasive M-1 group A Streptococcal isolates (2010), BMC Microbiol., 10, 144.
[Chandrasekaran 2013] Chandrasekaran, S.; Ghosh, J.; Port, G.C.; Koh, E.I.; Caparon, M.G. Analysis of polymorphic residues reveals distinct enzymatic and cytotoxic activities of the Streptococcus pyogenes NAD+ glycohydrolase (2013), J. Biol. Chem., 288, 20064-20075.
[Nam 2014] Nam, T.S.; Park, K.H.; Shawl, A.I.; Kim, B.J.; Han, M.K.; Kim, Y.; Moss, J.; Kim, U.H. Critical role for NAD glycohydrolase in regulation of erythropoiesis by hematopoietic stem cells through control of intracellular NAD content (2014), J. Biol. Chem., 289, 16362-16373.
[Zhu 2017] Zhu, L.; Olsen, R.J.; Lee, J.D.; Porter, A.R.; DeLeo, F.R.; Musser, J.M. Contribution of secreted NADase and streptolysin O to the pathogenesis of epidemic serotype M1 Streptococcus pyogenes infections (2017), Am. J. Pathol., 187, 605-613 .
[Hasegawa 2019] Hasegawa, T.; Matsumoto, M.; Hata, N.; Yano, H.; Isaka, M.; Tatsuno, I. Homologous role of CovRS two-component regulatory system in NAD+ -glycohydrolase activity in Streptococcus dysgalactiae subsp. equisimilis as in Streptococcus pyogenes (2019), APMIS, 127, 87-92 .
[Talluri 2017] Talluri, E.; Pancotto, L.; Ruggiero, P.; Scarselli, M.; Balducci, E. CagL from Helicobacter pylori has ADP-ribosylation activity and exerts partial protective efficacy in mice (2017), Arch. Biochem. Biophys., 635, 102-109 .
[Whitney 2015] Whitney, J.C.; Quentin, D.; Sawai, S.; LeRoux, M.; Harding, B.N.; Ledvina, H.E.; Tran, B.Q.; Robinson, H.; Goo, Y.A.; Goodlett, D.R.; Raunser, S.; Mougous, J.D. An interbacterial NAD(P)(+) glycohydrolase toxin requires elongation factor Tu for delivery to target cells (2015), Cell, 163, 607-619 .
[Chandrasekaran 2015] Chandrasekaran, S.; Caparon, M.G. The Streptococcus pyogenes NAD(+) glycohydrolase modulates epithelial cell PARylation and HMGB1 release (2015), Cell. Microbiol., 17, 1376-1390 .
[Hsieh 2018] Hsieh, C.; Huang, H.; Hsieh, S.; Zheng, P.; Lin, Y.; Chiang-Ni, C.; Tsai, P.; Wang, S.; Liu, C.; Wu, J. NAD-glycohydrolase depletes intracellular NAD+ and inhibits acidification of autophagosomes to enhance multiplication of group A Streptococcus in endothelial cells (2018), Front. Microbiol., 9, 1733 .
[Tang 2018] Tang, J.Y.; Bullen, N.P.; Ahmad, S.; Whitney, J.C. Diverse NADase effector families mediate interbacterial antagonism via the type VI secretion system (2018), J. Biol. Chem., 293, 1504-1514 .
[Chandrasekaran 2016] Chandrasekaran, S.; Caparon, M. The NADase-negative variant of the Streptococcus pyogenes toxin NAD+ glycohydrolase induces JNK1-mediated programmed cellular necrosis (2016), mBio, 7, e02215 .
[Velarde 2017] Velarde, J.; O'Seaghdha, M.; Baddal, B.; Bastiat-Sempe, B.; Wessels, M. Binding of NAD+-glycohydrolase to streptolysin O stabilizes both toxins and promotes virulence of group A Streptococcus (2017), mBio, 8, e01382 .